Peptidoglycan biosynthesis in Mesorhizobium japonicum (strain LMG 29417 / CECT 9101 / MAFF 303099) (Mesorhizobium loti (strain MAFF 303099))

Class: Cell wall biogenesis

Member: Alanine racemase, biosynthetic, gene alr (mll6211), UniProt Q98A05, EC 5.1.1.1
  L-alanine = D-alanine [RHEA:20249]
  Cofactors: pyridoxal 5'-phosphate
Member: D-alanine--D-alanine ligase A, gene ddlA (mll1812), UniProt Q98JS0, EC 6.3.2.4
  2 D-alanine + ATP = D-alanyl-D-alanine + ADP + phosphate + H(+) [RHEA:11224]
  Cofactors: Mg(2+), Mn(2+)
  Location: Cytoplasm
  Evidence for the pathway: by sequence model
Member: D-alanine--D-alanine ligase B, gene ddlB (mll1551), UniProt Q98KB6, EC 6.3.2.4
  2 D-alanine + ATP = D-alanyl-D-alanine + ADP + phosphate + H(+) [RHEA:11224]
  Cofactors: Mg(2+), Mn(2+)
  Location: Cytoplasm
  Function: Cell wall formation.
  Evidence for the pathway: by sequence model
Member: Phospho-N-acetylmuramoyl-pentapeptide-transferase, gene mraY (mll1558), UniProt Q98KB0, EC 2.7.8.13
  UDP-N-acetyl-alpha-D-muramoyl-L-alanyl-gamma-D-glutamyl-meso-2,6-diaminopimeloyl-D-alanyl-D-alanine + di-trans,octa-cis-undecaprenyl phosphate = di-trans,octa-cis-undecaprenyl diphospho-N-acetyl-alpha-D-muramoyl-L-alanyl-D-glutamyl-meso-2,6-diaminopimeloyl-D-alanyl-D-alanine + UMP [RHEA:28386]
  Cofactors: Mg(2+)
  Location: Cell inner membrane; Multi-pass membrane protein
  Evidence for the pathway: by sequence model
Member: Biosynthetic peptidoglycan transglycosylase, gene mtgA (mll3783), UniProt Q98FG8, EC 2.4.99.28
  [GlcNAc-(1->4)-Mur2Ac(oyl-L-Ala-gamma-D-Glu-L-Lys-D-Ala-D-Ala)](n)-di-trans,octa-cis-undecaprenyl diphosphate + beta-D-GlcNAc-(1->4)-Mur2Ac(oyl-L-Ala-gamma-D-Glu-L-Lys-D-Ala-D-Ala)-di-trans,octa-cis-undecaprenyl diphosphate = [GlcNAc-(1->4)-Mur2Ac(oyl-L-Ala-gamma-D-Glu-L-Lys-D-Ala-D-Ala)](n+1)-di-trans,octa-cis-undecaprenyl diphosphate + di-trans,octa-cis-undecaprenyl diphosphate + H(+) [RHEA:23708]
  Location: Cell inner membrane; Single-pass membrane protein
  Evidence for the pathway: by sequence model
Member: UDP-N-acetylglucosamine 1-carboxyvinyltransferase 1, gene murA1 (mll6459), UniProt Q989E5, EC 2.5.1.7
  phosphoenolpyruvate + UDP-N-acetyl-alpha-D-glucosamine = UDP-N-acetyl-3-O-(1-carboxyvinyl)-alpha-D-glucosamine + phosphate [RHEA:18681]
  Location: Cytoplasm
  Evidence for the pathway: by sequence model
Member: UDP-N-acetylglucosamine 1-carboxyvinyltransferase 2, gene murA2 (mll7251), UniProt Q986Q6, EC 2.5.1.7
  phosphoenolpyruvate + UDP-N-acetyl-alpha-D-glucosamine = UDP-N-acetyl-3-O-(1-carboxyvinyl)-alpha-D-glucosamine + phosphate [RHEA:18681]
  Location: Cytoplasm
  Evidence for the pathway: by sequence model
Member: UDP-N-acetylenolpyruvoylglucosamine reductase, gene murB (mll1552), UniProt Q98KB5, EC 1.3.1.98
  UDP-N-acetyl-alpha-D-muramate + NADP(+) = UDP-N-acetyl-3-O-(1-carboxyvinyl)-alpha-D-glucosamine + NADPH + H(+) [RHEA:12248]
  Cofactors: FAD
  Location: Cytoplasm
  Function: Cell wall formation.
  Evidence for the pathway: by sequence model
Member: UDP-N-acetylmuramate--L-alanine ligase, gene murC (mll1553), UniProt Q98KB4, EC 6.3.2.8
  UDP-N-acetyl-alpha-D-muramate + L-alanine + ATP = UDP-N-acetyl-alpha-D-muramoyl-L-alanine + ADP + phosphate + H(+) [RHEA:23372]
  Location: Cytoplasm
  Evidence for the pathway: by sequence model
Member: UDP-N-acetylmuramoylalanine--D-glutamate ligase, gene murD (mll1557), UniProt Q98KB1, EC 6.3.2.9
  UDP-N-acetyl-alpha-D-muramoyl-L-alanine + D-glutamate + ATP = UDP-N-acetyl-alpha-D-muramoyl-L-alanyl-D-glutamate + ADP + phosphate + H(+) [RHEA:16429]
  Location: Cytoplasm
  Evidence for the pathway: by sequence model
Member: UDP-N-acetylmuramoyl-L-alanyl-D-glutamate--2,6-diaminopimelate ligase, gene murE (mll1560), UniProt Q98KA8, EC 6.3.2.13
  UDP-N-acetyl-alpha-D-muramoyl-L-alanyl-D-glutamate + meso-2,6-diaminopimelate + ATP = UDP-N-acetyl-alpha-D-muramoyl-L-alanyl-gamma-D-glutamyl-meso-2,6-diaminopimelate + ADP + phosphate + H(+) [RHEA:23676]
  Cofactors: Mg(2+)
  Location: Cytoplasm
  Function: Catalyzes the addition of meso-diaminopimelic acid to the nucleotide precursor UDP-N-acetylmuramoyl-L-alanyl-D-glutamate (UMAG) in the biosynthesis of bacterial cell-wall peptidoglycan.
  Evidence for the pathway: by sequence model
Member: UDP-N-acetylglucosamine--N-acetylmuramyl-(pentapeptide) pyrophosphoryl-undecaprenol N-acetylglucosamine transferase, gene murG (mll1554), UniProt Q98KB3, EC 2.4.1.227
  di-trans,octa-cis-undecaprenyl diphospho-N-acetyl-alpha-D-muramoyl-L-alanyl-D-glutamyl-meso-2,6-diaminopimeloyl-D-alanyl-D-alanine + UDP-N-acetyl-alpha-D-glucosamine = di-trans,octa-cis-undecaprenyl diphospho-[N-acetyl-alpha-D-glucosaminyl-(1->4)]-N-acetyl-alpha-D-muramoyl-L-alanyl-D-glutamyl-meso-2,6-diaminopimeloyl-D-alanyl-D-alanine + UDP + H(+) [RHEA:31227]
  Location: Cell inner membrane; Peripheral membrane protein; Cytoplasmic side
  Evidence for the pathway: by sequence model
Member: Glutamate racemase, gene murI (mlr0039), UniProt Q98NP9, EC 5.1.1.3
  L-glutamate = D-glutamate [RHEA:12813]
  Function: Provides the (R)-glutamate required for cell wall biosynthesis.
  Evidence for the pathway: by sequence model
